Reaction: H(+) (MNXM1) + deoxylimononate D-ring-lactone (MNXM4567) = deoxylimonoate (MNXM4566) + H2O (WATER)
Mass and charge balanced.
Compounds:
- H(+) (MNXM1; mnx:PROTON), H, charge 1, SMILES [H+]
- deoxylimononate D-ring-lactone (MNXM4567; chebi:57516), C26H32O9, charge -2, SMILES CC1=C2CC(=O)O[C@@H](C3=COC=C3)[C@]2(C)CC[C@@H]1[C@@]1(CO)[C@H](CC(=O)[O-])OC(C)(C)[C@@H]1CC(=O)[O-]
- deoxylimonoate (MNXM4566; chebi:58024), C26H31O8, charge -1, SMILES CC1=C2CC(=O)O[C@@H](C3=COC=C3)[C@]2(C)CC[C@@H]1[C@@]12COC(=O)C[C@@H]1OC(C)(C)[C@@H]2CC(=O)[O-]
- H2O (WATER; mnx:WATER), H2O, charge 0, SMILES [H]O[H]

The same reaction in each source database:
- KEGG: Deoxylimonate + H2O <=> Deoxylimononic acid D-ring-lactone
- MetaCyc: H2O + deoxylimonate => H+ + deoxylimononic acid D-ring-lactone
- Rhea: deoxylimonoate + H2O = deoxylimononate D-ring-lactone + H(+)
- ModelSEED: H2O + Deoxylimonate = H+ + Deoxylimononic acid D-ring-lactone

Names: deoxylimonate A-ring-lactonohydrolase; Deoxylimonate A-ring-lactonohydrolase; R03803; deoxylimonate A-ring-lactonase
EC numbers: 3.1.1.46 (deoxylimonate A-ring-lactonase)
Source identifiers: KEGG R03803, MetaCyc DEOXYLIMONATE-A-RING-LACTONASE-RXN, Rhea 14997, ModelSEED rxn06488
MetaNetX MNXR108438
